4-Amino-2,6-dinitrotoluene (cpd15100) in ModelSEED biochemistry

formula C7H7N3O4, charge 0, mass 197.0; SMILES Cc1c([N+](=O)[O-])cc(N)cc1[N+](=O)[O-]; InChIKey KQRJATLINVYHEZ-UHFFFAOYSA-N

KEGG C16394; MetaCyc CPD-10455

Formed in:
- NADH + H+ + 4-Hydroxylamino-2,6-dinitrotoluene => H2O + NAD + 4-Amino-2,6-dinitrotoluene (rxn07808, EC 1.7.1.-)
- NADPH + H+ + 4-Hydroxylamino-2,6-dinitrotoluene => H2O + NADP + 4-Amino-2,6-dinitrotoluene (rxn07809, EC 1.7.1.-)
- 2 H+ + 4-Hydroxylamino-2,6-dinitrotoluene => H2O + 4-Amino-2,6-dinitrotoluene (rxn25809)
- H+ + 4-Hydroxylamino-2,6-dinitrotoluene + Donor-H2 <=> H2O + 4-Amino-2,6-dinitrotoluene + Acceptor (rxn42749, EC 1.7.99.-)
Consumed in:
- 3 NADH + 3 H+ + 4-Amino-2,6-dinitrotoluene => 2 H2O + 3 NAD + 2,4-Diamino-6-nitrotoluene (rxn07836, EC 1.7.1.-)
- 2 NADH + 2 H+ + 4-Amino-2,6-dinitrotoluene => H2O + 2 NAD + 4-Amino-2-hydroxylamino-6-nitrotoluene (rxn07837, EC 1.7.1.-)
- 4-Amino-2,6-dinitrotoluene + UDP-GLUCOSE => UDP + H+ + 4-ADNT glucoside (rxn25810)
- UDP-glucose + 4-Amino-2,6-dinitrotoluene => UDP + H+ + 4-ADNT glucoside (rxn37430)